Pathway figure: Molecular alterations and biomarkers in colorectal cancer
Paper: Molecular alterations and biomarkers in colorectal cancer. William M. Grady, et al. Toxicol Pathol. ;42(1):124-139. PMC3947043, F1
Text mining of the figure suggests these Homo sapiens genes: RUNX3, CACNA1G, IGF2, NEUROG1, SOCS2, PIK3CA, TP53, APC, TGFBR2, KRAS, ACF, BRAF, PTEN, CTNNB1

Caption: Colorectal carcinogenesis progresses by at least two well-recognized pathways. The chromosome instability (CIN) pathway is characterized by classic tubular adenoma histology and the early acquisition of APC mutations that lead to deregulated WNT signaling, frequent activating mutations of the KRAS oncogene at the early adenoma stage, loss of heterozygosity at chromosome 18q (18qLOH) in late adenomas, and TP53 mutations that facilitate the transition to frank malignancy. By contrast, tumors that harbor microsatellite instability (MSI) frequently acquire BRAF mutations and are not associated with 18qLOH or TP53 mutations. Sporadic MSI cancers appear to commonly arise via the serrated neoplasia pathway, in which sessile serrated adenomas are the most frequently observed pre-cancerous lesions. (Modified from Pritchard and Grady(Pritchard and Grady))
